Organism: Synechococcus sp. (strain RCC307)

Sub-pathway: agmatine from L-arginine
Step 1 of 1: Biosynthetic arginine decarboxylase, gene speA (SynRCC307_2378), UniProt A5GWM2, EC 4.1.1.19
  L-arginine + H(+) = agmatine + CO2 [RHEA:17641]
  Cofactors: Mg(2+), pyridoxal 5'-phosphate
  Evidence for the pathway: by sequence model

Pathway: agmatine biosynthesis (amine and polyamine biosynthesis) in Synechococcus sp. (strain RCC307).
